glycogenolysis
Source: HumanCyc, through Pathway Commons. Organism: Homo sapiens.
Genes (11): GCK, HK1, HK2, HK3, HKDC1, MGAM, PGM1, PGM2, PYGB, PYGL, PYGM
Small molecules (7): D-glucopyranose; D-glucopyranose 6-phosphate; alpha-D-glucose 1-phosphate(2-); glycogens; hydrogenphosphate; limit dextrin; magnesium(2+)
Pathway Commons derived these pairs by rule from the database's reactions. Any PMIDs belong to those reactions, and may not test the pair.

Binary relations derived from the pathway's reactions:
- magnesium(2+) affects PGM2 [PMID 2533352].
- GCK catalyses a step that precedes the step catalysed by PGM1 [PMID 1871135, 2533352, 4829444, 7150652, 7902568, 8325892 and 8 more]; PGM2 [PMID 2533352, 8325892].
- HK1 catalyses a step that precedes the step catalysed by PGM1 [PMID 1637300, 1871135, 2533352, 4829444, 7150652, 7902568 and 9 more]; PGM2 [PMID 1637300, 2533352, 4829444].
- HK2 catalyses a step that precedes the step catalysed by PGM1 [PMID 1871135, 2177945, 2533352, 4829444, 7150652, 7902568 and 10 more]; PGM2 [PMID 2177945, 2533352, 4829444, 21177945].
- HK3 catalyses a step that precedes the step catalysed by PGM1 [PMID 1871135, 2533352, 4829444, 7150652, 7902568, 8325892 and 9 more]; PGM2 [PMID 2533352, 4829444, 21072205].
- HKDC1 catalyses a step that precedes the step catalysed by PGM1 [PMID 1871135, 2533352, 4829444, 7150652, 7902568, 8325892 and 8 more]; PGM2 [PMID 2533352, 4829444].
- MGAM catalyses a step that precedes the step catalysed by GCK [PMID 4743896, 6814909, 8325892]; HK1 [PMID 1637300, 4743896, 6814909]; HK2 [PMID 2177945, 4743896, 6814909, 21177945]; HK3 [PMID 4743896, 6814909, 21072205]; HKDC1 [PMID 4743896, 6814909].
- PYGB catalyses a step that precedes the step catalysed by PGM1, PGM2 [PMID 2533352, 3346228, 4829444].
- PYGL catalyses a step that precedes the step catalysed by PGM1, PGM2 [PMID 2533352, 3346228, 4829444, 9536091].
- PYGM catalyses a step that precedes the step catalysed by PGM1, PGM2 [PMID 2533352, 3346228, 3466902, 4829444].
- glycogens is consumed under control of PYGB [PMID 3346228]; PYGL [PMID 9536091]; PYGM [PMID 3466902].
- limit dextrin is consumed under control of MGAM [PMID 4743896]; PYGB [PMID 3346228]; PYGL [PMID 9536091]; PYGM [PMID 3466902].
- D-glucopyranose is consumed under control of GCK [PMID 8325892]; HK1 [PMID 1637300]; HK2 [PMID 2177945, 21177945]; HK3 [PMID 21072205]; HKDC1.
- D-glucopyranose 6-phosphate is consumed under control of PGM1, PGM2 [PMID 2533352].
- hydrogenphosphate is consumed under control of PYGB [PMID 2667896, 3346228, 10949035]; PYGL [PMID 2667896, 3346228, 9536091, 10949035]; PYGM [PMID 2667896, 3346228, 3466902, 10949035].
- alpha-D-glucose 1-phosphate(2-) is consumed under control of PGM1, PGM2 [PMID 2533352, 4829444].
- Each of glycogens, D-glucopyranose 6-phosphate is used to produce alpha-D-glucose 1-phosphate(2-).
- limit dextrin is used to produce D-glucopyranose, alpha-D-glucose 1-phosphate(2-).
- Each of D-glucopyranose, alpha-D-glucose 1-phosphate(2-) is used to produce D-glucopyranose 6-phosphate.
- hydrogenphosphate is used to produce alpha-D-glucose 1-phosphate(2-) [PMID 3346228, 4475632, 5810070, 12133002].
- GCK controls production of D-glucopyranose 6-phosphate [PMID 8325892].
- HK1 controls production of D-glucopyranose 6-phosphate [PMID 1637300].
- HK2 controls production of D-glucopyranose 6-phosphate [PMID 2177945, 21177945].
- HK3 controls production of D-glucopyranose 6-phosphate [PMID 21072205].
- HKDC1 controls production of D-glucopyranose 6-phosphate.
- MGAM controls production of D-glucopyranose [PMID 1560017, 3143729, 4743896, 6814909].
- Each of PGM1, PGM2 controls production of D-glucopyranose 6-phosphate [PMID 2533352]; alpha-D-glucose 1-phosphate(2-) [PMID 2533352, 4829444].
- PYGB controls production of alpha-D-glucose 1-phosphate(2-) [PMID 3346228].
- PYGL controls production of alpha-D-glucose 1-phosphate(2-) [PMID 3346228, 9536091].
- PYGM controls production of alpha-D-glucose 1-phosphate(2-) [PMID 3346228, 3466902].
- Each of glycogens, limit dextrin reacts with hydrogenphosphate.